Cadmium Chloride (part 5 of 32)
Homo sapiens, Comparative Toxicogenomics Database, MeSH D019256

- [Cadmium Chloride results in increased abundance of Cadmium] which results in increased expression of ASF1A mRNA (PMID 35301059)
- [Cadmium Chloride results in increased abundance of Cadmium] which results in increased expression of ASIC1 mRNA (PMID 35301059)
- GJA1 promotes the reaction [Cadmium Chloride results in decreased phosphorylation of ASK1 protein] (PMID 28651161)
- 2-bromopalmitate inhibits the reaction [[Cadmium Chloride results in increased abundance of Cadmium] which results in increased palmitoylation of ASPH protein] (PMID 38195004)
- [Cadmium Chloride results in increased abundance of Cadmium] which results in increased palmitoylation of ASPH protein (PMID 38195004)
- [Cadmium Chloride results in increased abundance of Cadmium] which results in decreased expression of ASPRV1 mRNA (PMID 35301059)
- [Cadmium Chloride results in increased abundance of Cadmium] which results in increased expression of ASXL1 mRNA (PMID 35301059)
- [Cadmium Chloride results in increased abundance of Cadmium] which results in decreased expression of ASXL2 mRNA (PMID 35301059)
- 2-bromopalmitate inhibits the reaction [[Cadmium Chloride results in increased abundance of Cadmium] which results in increased palmitoylation of ATAD3C protein] (PMID 38195004)
- [Cadmium Chloride results in increased abundance of Cadmium] which results in increased palmitoylation of ATAD3C protein (PMID 38195004)
- [Cadmium Chloride results in increased abundance of Cadmium] which results in decreased expression of ATAT1 mRNA (PMID 35301059)
- [Cadmium Chloride results in increased abundance of Cadmium] which results in increased expression of ATCAY mRNA (PMID 35301059)
- BIX 02189 inhibits the reaction [Cadmium Chloride results in increased phosphorylation of ATF1 protein] (PMID 22521884)
- 2-(4-morpholinyl)-8-phenyl-4H-1-benzopyran-4-one inhibits the reaction [Cadmium Chloride results in increased expression of ATF4] (PMID 24057571)
- 7-methyl-5-(1-((3-(trifluoromethyl)phenyl)acetyl)-2,3-dihydro-1H-indol-5-yl)-7H-pyrrolo(2,3-d)pyrimidin-4-amine inhibits the reaction [[Cadmium Chloride results in increased abundance of Cadmium] which results in increased expression of ATF4 protein] (PMID 37300854)
- Acetylcysteine inhibits the reaction [[Cadmium Chloride results in increased abundance of Cadmium] which results in increased expression of ATF4 protein] (PMID 37300854)
- ATF4 protein affects the reaction [[Cadmium Chloride results in increased abundance of Cadmium] which results in increased expression of PHGDH protein] (PMID 39427783)
- ATF4 protein results in decreased susceptibility to Cadmium Chloride (PMID 24057571)
- ATF4 results in decreased susceptibility to Cadmium Chloride (PMID 21809093)
- BI D1870 inhibits the reaction [Cadmium Chloride results in increased expression of ATF4] (PMID 24057571)
- [Cadmium Chloride results in increased abundance of Cadmium] promotes the reaction [ATF4 protein binds to PHGDH promoter] (PMID 39427783)
- [Cadmium Chloride results in increased abundance of Cadmium] which results in increased expression of ATF4 protein (PMID 37300854)
- Cycloheximide inhibits the reaction [2-(4-morpholinyl)-8-phenyl-4H-1-benzopyran-4-one inhibits the reaction [Cadmium Chloride results in increased expression of ATF4]] (PMID 24057571)
- EGF protein promotes the reaction [Cadmium Chloride results in increased expression of ATF4] (PMID 24057571)
- MK 2206 inhibits the reaction [Cadmium Chloride results in increased expression of ATF4] (PMID 24057571)
- SB 216763 inhibits the reaction [2-(4-morpholinyl)-8-phenyl-4H-1-benzopyran-4-one inhibits the reaction [Cadmium Chloride results in increased expression of ATF4]] (PMID 24057571)
- Sirolimus inhibits the reaction [Cadmium Chloride results in increased expression of ATF4] (PMID 24057571)
- [Cadmium Chloride results in increased abundance of Cadmium] which results in decreased expression of ATF5 mRNA (PMID 35301059)
- [Cadmium Chloride results in increased abundance of Cadmium] which results in increased expression of ATF5 protein (PMID 39427783)
- PHGDH protein affects the reaction [[Cadmium Chloride results in increased abundance of Cadmium] which results in increased expression of ATF5 protein] (PMID 39427783)
- 4-phenylbutyric acid inhibits the reaction [Cadmium Chloride results in increased expression of ATF6 protein] (PMID 30796460)
- [Cadmium Chloride results in increased abundance of Cadmium] which results in decreased expression of ATF6B mRNA (PMID 35301059)
- [Cadmium Chloride results in increased abundance of Cadmium] which results in decreased expression of ATF7 mRNA (PMID 35301059)
- [Cadmium Chloride results in increased abundance of Cadmium] which results in increased expression of ATG2B mRNA (PMID 35301059)
- 2-bromopalmitate inhibits the reaction [[Cadmium Chloride results in increased abundance of Cadmium] which results in increased palmitoylation of ATG3 protein] (PMID 38195004)
- [Cadmium Chloride results in increased abundance of Cadmium] which results in increased palmitoylation of ATG3 protein (PMID 38195004)
- Acetylcysteine inhibits the reaction [Cadmium Chloride results in increased expression of ATG4A protein] (PMID 29179951)
- ATG4A protein affects the reaction [Cadmium Chloride results in increased expression of BECN1 protein] (PMID 29179951)
- ATG4A protein affects the reaction [Cadmium Chloride results in increased expression of CCND1 protein] (PMID 29179951)
- ATG4A protein affects the reaction [Cadmium Chloride results in increased expression of CCNE1 protein] (PMID 29179951)
- ATG4A protein affects the reaction [Cadmium Chloride results in increased expression of MMP9 protein] (PMID 29179951)
- [Cadmium Chloride results in increased abundance of Cadmium] which results in increased expression of ATG4B protein (PMID 39427783)
- PHGDH protein affects the reaction [[Cadmium Chloride results in increased abundance of Cadmium] which results in increased expression of ATG4B protein] (PMID 39427783)
- ATG5 protein affects the reaction [[Cadmium Chloride results in increased abundance of Cadmium] which results in decreased expression of SQSTM1 protein] (PMID 36336208)
- ATG5 protein affects the reaction [[Cadmium Chloride results in increased abundance of Cadmium] which results in increased expression of MTOR protein] (PMID 36336208)
- Acetylcysteine inhibits the reaction [[Cadmium Chloride results in increased abundance of Cadmium] which results in increased expression of ATG7 mRNA] (PMID 31319114)
- [Cadmium Chloride results in increased abundance of Cadmium] which results in increased expression of ATG7 mRNA (PMID 31319114)
- NUPR1 protein affects the reaction [[Cadmium Chloride results in increased abundance of Cadmium] which results in increased expression of ATG7 mRNA] (PMID 31319114)
- [Cadmium Chloride results in increased abundance of Cadmium] which results in increased expression of ATL3 mRNA (PMID 35301059)
- [Cadmium Chloride results in increased abundance of Cadmium] which results in decreased expression of ATN1 mRNA (PMID 35301059)
- [Cadmium Chloride results in increased abundance of Cadmium] which results in increased expression of ATOSA mRNA (PMID 35301059)
- [Cadmium Chloride results in increased abundance of Cadmium] which results in increased expression of ATOX1 mRNA (PMID 35301059)
- [Cadmium Chloride results in increased abundance of Cadmium] which results in increased expression of ATP10D mRNA (PMID 35301059)
- 2-bromopalmitate inhibits the reaction [[Cadmium Chloride results in increased abundance of Cadmium] which results in increased palmitoylation of ATP11B protein] (PMID 38195004)
- [Cadmium Chloride results in increased abundance of Cadmium] which results in increased palmitoylation of ATP11B protein (PMID 38195004)
- [Cadmium Chloride results in increased abundance of Cadmium] which results in decreased expression of ATP12A mRNA (PMID 35301059)
- [Cadmium Chloride results in increased abundance of Cadmium] which results in increased expression of ATP5F1B protein (PMID 33040242)
- [Cadmium Chloride results in increased abundance of Cadmium] which results in increased expression of ATP5F1EP2 mRNA (PMID 35301059)
- [Cadmium Chloride results in increased abundance of Cadmium] which results in increased expression of ATP5MJ mRNA (PMID 35301059)
- [Cadmium Chloride results in increased abundance of Cadmium] which results in increased expression of ATP5MK mRNA (PMID 35301059)
- [Cadmium Chloride results in increased abundance of Cadmium] which results in increased expression of ATP6 mRNA (PMID 35413622)
- [Cadmium Chloride results in increased abundance of Cadmium] which results in decreased expression of ATP6AP1L mRNA (PMID 35301059)
- [Cadmium Chloride results in increased abundance of Cadmium] which results in decreased expression of ATP6V0A1 mRNA (PMID 35301059)
- Acetylcysteine inhibits the reaction [[Cadmium Chloride results in increased abundance of Cadmium] which results in increased expression of ATP6V0D1 mRNA] (PMID 31319114)
- [Cadmium Chloride results in increased abundance of Cadmium] which results in increased expression of ATP6V0D1 mRNA (PMID 31319114)
- NUPR1 protein affects the reaction [[Cadmium Chloride results in increased abundance of Cadmium] which results in increased expression of ATP6V0D1 mRNA] (PMID 31319114)
- [Cadmium Chloride results in increased abundance of Cadmium] which results in increased expression of ATP6V1B2 mRNA (PMID 35301059)
- [Cadmium Chloride results in increased abundance of Cadmium] which results in decreased expression of ATP6V1G2 mRNA (PMID 35301059)
- [Cadmium Chloride results in increased abundance of Cadmium] which results in increased expression of ATP8 mRNA (PMID 35413622)
- [Cadmium Chloride results in increased abundance of Cadmium] which results in increased expression of ATP8B2 mRNA (PMID 35301059)
- [Cadmium Chloride results in increased abundance of Cadmium] which results in increased expression of ATP9B mRNA (PMID 35301059)
- [Cadmium Chloride results in increased abundance of Cadmium] which results in increased expression of ATPAF1 mRNA (PMID 35301059)
- [Cadmium Chloride results in increased abundance of Cadmium] which results in decreased expression of ATRIP mRNA (PMID 35301059)
- [Cadmium Chloride results in increased abundance of Cadmium] which results in increased expression of ATXN1 mRNA (PMID 35301059)
- [Cadmium Chloride results in increased abundance of Cadmium] which results in decreased expression of ATXN2 mRNA (PMID 35301059)
- [Cadmium Chloride results in increased abundance of Cadmium] which results in decreased expression of ATXN2L mRNA (PMID 35301059)
- [Cadmium Chloride results in increased abundance of Cadmium] which results in decreased expression of ATXN7 mRNA (PMID 35301059)
- [Cadmium Chloride results in increased abundance of Cadmium] which results in decreased expression of ATXN7L1 mRNA (PMID 35301059)
- [Cadmium Chloride results in increased abundance of Cadmium] which results in increased expression of ATXN7L3 mRNA (PMID 35301059)
- [Cadmium Chloride results in increased abundance of Cadmium] which results in increased expression of ATXN7L3B mRNA (PMID 35301059)
- 2-bromopalmitate inhibits the reaction [[Cadmium Chloride results in increased abundance of Cadmium] which results in increased palmitoylation of AUP1 protein] (PMID 38195004)
- [Cadmium Chloride results in increased abundance of Cadmium] which results in increased palmitoylation of AUP1 protein (PMID 38195004)
- [Cadmium Chloride results in increased abundance of Cadmium] which affects the expression of AURKA mRNA (PMID 36671501)
- 2-(2-amino-3-methoxyphenyl)-4H-1-benzopyran-4-one inhibits the reaction [[Cadmium Chloride results in increased abundance of Cadmium] which results in increased phosphorylation of AURKB protein] (PMID 33818655)
- [Cadmium Chloride results in increased abundance of Cadmium] which results in increased phosphorylation of AURKB protein (PMID 33818655)
- [Cadmium Chloride results in increased abundance of Cadmium] which results in decreased expression of AUTS2 mRNA (PMID 35301059)
- [Cadmium Chloride results in increased abundance of Cadmium] which results in increased expression of AVEN mRNA (PMID 35301059)
- [Cadmium Chloride results in increased abundance of Cadmium] which results in increased expression of AWAT1 mRNA (PMID 35301059)
- [Cadmium Chloride results in increased abundance of Cadmium] which results in decreased expression of AWAT2 mRNA (PMID 35301059)
- [Cadmium Chloride results in increased abundance of Cadmium] which results in decreased expression of AXIN1 mRNA (PMID 35301059)
- [Cadmium Chloride results in increased abundance of Cadmium] which results in increased expression of B3GALNT1 mRNA (PMID 35301059)
- [Cadmium Chloride results in increased abundance of Cadmium] which results in increased expression of B3GALNT2 mRNA (PMID 35301059)
- [Cadmium Chloride results in increased abundance of Cadmium] which results in decreased expression of B3GALT5 mRNA (PMID 35301059)
- [Cadmium Chloride results in increased abundance of Cadmium] which results in increased expression of B4GALT7 mRNA (PMID 35301059)
- GJA1 promotes the reaction [Cadmium Chloride affects the phosphorylation of BAD protein] (PMID 28651161)
- [sodium arsenite co-treated with Cadmium Chloride co-treated with chromic oxide co-treated with chromous chloride co-treated with lead acetate] results in decreased expression of BAG1 mRNA (PMID 12634122)
- [Cadmium Chloride results in increased abundance of Cadmium] which results in increased expression of BAG3 mRNA (PMID 31738976)
- Cadmium Chloride results in increased expression of and affects the localization of BAG3 protein (PMID 12706811)
- [Cadmium Chloride results in increased abundance of Cadmium] which results in decreased expression of BAGE mRNA (PMID 35301059)
- [Cadmium Chloride results in increased abundance of Cadmium] which results in decreased expression of BANK1 mRNA (PMID 35301059)
- [Cadmium Chloride results in increased abundance of Cadmium] which results in increased expression of BAP1 mRNA (PMID 35301059)
- Acetylcysteine inhibits the reaction [[Cadmium Chloride co-treated with Buthionine Sulfoximine] results in decreased expression of BAX protein] (PMID 11341981)
- Acetylcysteine inhibits the reaction [[Cadmium Chloride results in increased abundance of Cadmium] which results in increased expression of BAX protein] (PMID 35413622)
- Cadmium Chloride affects the reaction [Fluorouracil affects the expression of BAX mRNA] (PMID 23941782)
- [Cadmium Chloride co-treated with Buthionine Sulfoximine] results in decreased expression of BAX protein (PMID 11341981)
- [Cadmium Chloride results in increased abundance of Cadmium] which results in increased expression of BAX mRNA (PMID 26370970)
- [Cadmium Chloride results in increased abundance of Cadmium] which results in increased expression of BAX protein (PMID 35413622, 37300854)
- EIF3I protein affects the reaction [Cadmium Chloride results in increased expression of BAX mRNA] (PMID 30090387)
- Fluorouracil affects the reaction [Cadmium Chloride affects the expression of BAX mRNA] (PMID 23941782)
- myxothiazol inhibits the reaction [[Cadmium Chloride results in increased abundance of Cadmium] which results in increased expression of BAX protein] (PMID 35413622)
- naringin inhibits the reaction [Cadmium Chloride results in increased expression of BAX protein] (PMID 28422390)
- [Cadmium Chloride results in increased abundance of Cadmium] which results in decreased expression of BAZ1A mRNA (PMID 35301059)
- [Cadmium Chloride results in increased abundance of Cadmium] which results in increased expression of BBC3 mRNA (PMID 35301059)
- [Cadmium Chloride results in increased abundance of Cadmium] which results in decreased expression of BBOF1 mRNA (PMID 35301059)
- [Cadmium Chloride results in increased abundance of Cadmium] which results in increased expression of BBS2 mRNA (PMID 35301059)
- [Cadmium Chloride results in increased abundance of Cadmium] which results in increased expression of BBS9 mRNA (PMID 35301059)
- [Cadmium Chloride results in increased abundance of Cadmium] which results in decreased expression of BCAR1 mRNA (PMID 35301059)
- Acetylcysteine inhibits the reaction [[Cadmium Chloride co-treated with Buthionine Sulfoximine] results in increased expression of BCL2 protein] (PMID 11341981)
- Acetylcysteine inhibits the reaction [[Cadmium Chloride results in increased abundance of Cadmium] which results in decreased expression of BCL2 protein] (PMID 35413622)
- Cadmium Chloride affects the reaction [Fluorouracil affects the expression of BCL2 protein] (PMID 23941782)
- [Cadmium Chloride co-treated with Buthionine Sulfoximine] results in increased expression of BCL2 protein (PMID 11341981)
- [Cadmium Chloride results in increased abundance of Cadmium] which affects the expression of BCL2 mRNA (PMID 26370970, 36671501)
- [[Cadmium Chloride results in increased abundance of Cadmium] which co-treated with fenvalerate] results in increased expression of BCL2 protein (PMID 28949029)
- [Cadmium Chloride results in increased abundance of Cadmium] which results in decreased expression of BCL2 protein (PMID 33652105, 35413622, 37300854)
- EIF3I protein affects the reaction [Cadmium Chloride results in decreased expression of BCL2 mRNA] (PMID 30090387)
- Fluorouracil affects the reaction [Cadmium Chloride affects the expression of BCL2 mRNA] (PMID 23941782)
- MIR16-2 mRNA affects the reaction [[Cadmium Chloride results in increased abundance of Cadmium] which results in decreased expression of BCL2 protein] (PMID 33652105)
- [MIR16-2 mRNA affects the susceptibility to [Cadmium Chloride results in increased abundance of Cadmium]] which affects the expression of BCL2 mRNA (PMID 33652105)
- myxothiazol inhibits the reaction [[Cadmium Chloride results in increased abundance of Cadmium] which results in decreased expression of BCL2 protein] (PMID 35413622)
- naringin inhibits the reaction [Cadmium Chloride results in decreased expression of BCL2 protein] (PMID 28422390)
- [Cadmium Chloride results in increased abundance of Cadmium] which affects the expression of BCL2L1 mRNA (PMID 36671501)
- [[Cadmium Chloride results in increased abundance of Cadmium] which co-treated with fenvalerate] results in increased expression of BCL2L1 protein (PMID 28949029)
- MEG3 mRNA inhibits the reaction [Cadmium Chloride results in increased expression of BCL2L1 protein] (PMID 34520792)
- STAT3 protein inhibits the reaction [Cadmium Chloride results in decreased expression of BCL2L1 mRNA] (PMID 33813002)
- [Cadmium Chloride results in increased abundance of Cadmium] which results in increased expression of BCL2L12 mRNA (PMID 35301059)
- [Cadmium Chloride results in increased abundance of Cadmium] which results in decreased expression of BCL2L14 mRNA (PMID 35301059)
- [Cadmium Chloride results in increased abundance of Cadmium] which results in decreased expression of BCL6 mRNA (PMID 35301059)
- [Cadmium Chloride results in increased abundance of Cadmium] which results in increased expression of BCL6 mRNA (PMID 29741670)
- [Cadmium Chloride results in increased abundance of Cadmium] which results in decreased expression of BCL6B mRNA (PMID 35301059)
- [Cadmium Chloride results in increased abundance of Cadmium] which results in decreased expression of BCL7B mRNA (PMID 35301059)
- [Cadmium Chloride results in increased abundance of Cadmium] which results in decreased expression of BCL9 mRNA (PMID 35301059)
- [Cadmium Chloride results in increased abundance of Cadmium] which results in decreased expression of BCL9L mRNA (PMID 35301059)
- [Cadmium Chloride results in increased abundance of Cadmium] which results in decreased expression of BCOR mRNA (PMID 35301059)
- [Cadmium Chloride results in increased abundance of Cadmium] which results in decreased expression of BCORL1 mRNA (PMID 35301059)
- [Cadmium Chloride results in increased abundance of Cadmium] which results in increased expression of BDH1 mRNA (PMID 35301059)
- Acetylcysteine inhibits the reaction [Cadmium Chloride results in increased expression of BDNF protein] (PMID 26138014)
- [Cadmium Chloride results in increased abundance of Cadmium] which results in decreased expression of BEAN1-AS1 mRNA (PMID 35301059)
- 4-phenylbutyric acid inhibits the reaction [Cadmium Chloride results in increased expression of BECN1 protein] (PMID 33127495)
- [Cadmium Chloride results in increased abundance of Cadmium] which results in increased expression of BECN1 protein (PMID 39427783)
- FOXO3 protein affects the reaction [Cadmium Chloride results in increased expression of BECN1 protein] (PMID 33127495)
- PHGDH protein affects the reaction [[Cadmium Chloride results in increased abundance of Cadmium] which results in increased expression of BECN1 protein] (PMID 39427783)
- salubrinal inhibits the reaction [Cadmium Chloride results in increased expression of BECN1 protein] (PMID 33127495)
- [Cadmium Chloride results in increased abundance of Cadmium] which results in decreased expression of BEST1 mRNA (PMID 35301059)
- [Cadmium Chloride results in increased abundance of Cadmium] which results in increased expression of BET1 mRNA (PMID 35301059)
- [Cadmium Chloride results in increased abundance of Cadmium] which results in decreased expression of BGN mRNA (PMID 29741670, 35301059)
- [Cadmium Chloride results in increased abundance of Cadmium] which results in decreased expression of BHLHE41 mRNA (PMID 35301059)
- [Cadmium Chloride results in increased abundance of Cadmium] which results in decreased expression of BICDL1 mRNA (PMID 35301059)
- [[Cadmium Chloride results in increased abundance of Cadmium] which co-treated with fenvalerate] results in decreased expression of BID protein (PMID 28949029)
- 2-bromopalmitate inhibits the reaction [[Cadmium Chloride results in increased abundance of Cadmium] which results in increased palmitoylation of BLMH protein] (PMID 38195004)
- [Cadmium Chloride results in increased abundance of Cadmium] which results in increased palmitoylation of BLMH protein (PMID 38195004)
- [Cadmium Chloride results in increased abundance of Cadmium] which results in increased expression of BLOC1S4 mRNA (PMID 35301059)
- [Cadmium Chloride results in increased abundance of Cadmium] which results in increased expression of BLTP1 mRNA (PMID 35301059)
- [Cadmium Chloride results in increased abundance of Cadmium] which results in increased expression of BLVRA mRNA (PMID 35301059)
- [Cadmium Chloride results in increased abundance of Cadmium] which results in increased expression of BLVRB protein (PMID 33040242)
- [Cadmium Chloride results in increased abundance of Cadmium] which results in increased expression of BMAL2 mRNA (PMID 35301059)
- [Cadmium Chloride results in increased abundance of Cadmium] which results in decreased expression of BMP2 protein (PMID 36453845)
- [sodium arsenite co-treated with Cadmium Chloride co-treated with chromic oxide co-treated with chromous chloride co-treated with lead acetate] results in decreased expression of BMP2 mRNA (PMID 12634122)
- [Cadmium Chloride results in increased abundance of Cadmium] which results in decreased expression of BMP2K mRNA (PMID 35301059)
- BMP4 protein inhibits the reaction [[Cadmium Chloride results in increased abundance of Cadmium] which results in decreased expression of RUNX2 protein] (PMID 36453845)
- BMP4 protein inhibits the reaction [[Cadmium Chloride results in increased abundance of Cadmium] which results in decreased expression of SMAD4 protein] (PMID 36453845)
- BMP4 protein inhibits the reaction [[Cadmium Chloride results in increased abundance of Cadmium] which results in decreased expression of SP7 protein] (PMID 36453845)
- [Cadmium Chloride results in increased abundance of Cadmium] which results in decreased expression of BMP4 mRNA (PMID 35301059)
- [Cadmium Chloride results in increased abundance of Cadmium] which results in decreased expression of BMP4 protein (PMID 36453845)
- [sodium arsenite co-treated with Cadmium Chloride co-treated with chromic oxide co-treated with chromous chloride co-treated with lead acetate] results in increased expression of BMP4 mRNA (PMID 12634122)
- [Cadmium Chloride results in increased abundance of Cadmium] which results in increased expression of BMX mRNA (PMID 31738976)
- 4-phenylbutyric acid inhibits the reaction [Cadmium Chloride results in increased expression of BNIP3 protein] (PMID 33127495)
- FOXO3 protein affects the reaction [Cadmium Chloride results in increased expression of BNIP3 protein] (PMID 33127495)
- salubrinal inhibits the reaction [Cadmium Chloride results in increased expression of BNIP3 protein] (PMID 33127495)
- [Cadmium Chloride results in increased abundance of Cadmium] which results in increased expression of and results in increased phosphorylation of BNIP3L protein (PMID 32142837)
- [Cadmium Chloride results in increased abundance of Cadmium] which results in increased expression of BORCS6 mRNA (PMID 35301059)
- [Cadmium Chloride results in increased abundance of Cadmium] which results in increased expression of BPHL mRNA (PMID 35301059)
- [Cadmium Chloride results in increased abundance of Cadmium] which results in decreased expression of BPIFA3 mRNA (PMID 35301059)
- [Cadmium Chloride results in increased abundance of Cadmium] which results in increased expression of BPNT2 mRNA (PMID 35301059)
- [Cadmium Chloride results in increased abundance of Cadmium] which results in decreased expression of BPTF mRNA (PMID 35301059)
- [Cadmium Chloride results in increased abundance of Cadmium] which results in decreased expression of BPY2B mRNA (PMID 35301059)
- GJA1 promotes the reaction [Cadmium Chloride results in decreased phosphorylation of BRCA1 protein] (PMID 28651161)
- 2-bromopalmitate inhibits the reaction [[Cadmium Chloride results in increased abundance of Cadmium] which results in increased palmitoylation of BRCA2 protein] (PMID 38195004)
- [Cadmium Chloride results in increased abundance of Cadmium] which results in increased palmitoylation of BRCA2 protein (PMID 38195004)
- [Cadmium Chloride results in increased abundance of Cadmium] which results in decreased expression of BRD4 mRNA (PMID 35301059)
- Cadmium Chloride results in increased expression of and results in decreased methylation of BRD4 mRNA (PMID 33830842)
- [Cadmium Chloride results in increased abundance of Cadmium] which results in decreased expression of BRD8 mRNA (PMID 35301059)
- [Cadmium Chloride results in increased abundance of Cadmium] which results in increased expression of BRF2 mRNA (PMID 35301059)
- [Cadmium Chloride results in increased abundance of Cadmium] which results in increased expression of BRMS1L mRNA (PMID 35301059)
- [Cadmium Chloride results in increased abundance of Cadmium] which results in decreased expression of BRPF3 mRNA (PMID 35301059)
- [Cadmium Chloride results in increased abundance of Cadmium] which results in increased expression of BSDC1 mRNA (PMID 35301059)
- [Cadmium Chloride results in increased abundance of Cadmium] which results in decreased expression of BSN mRNA (PMID 35301059)
- [Cadmium Chloride results in increased abundance of Cadmium] which results in decreased expression of BSX mRNA (PMID 35301059)
- [Cadmium Chloride results in increased abundance of Cadmium] which results in increased expression of BTBD17 mRNA (PMID 31738976)
- 2-bromopalmitate inhibits the reaction [[Cadmium Chloride results in increased abundance of Cadmium] which results in increased palmitoylation of BTN2A1 protein] (PMID 38195004)
- [Cadmium Chloride results in increased abundance of Cadmium] which results in increased palmitoylation of BTN2A1 protein (PMID 38195004)
- [Cadmium Chloride results in increased abundance of Cadmium] which results in increased expression of BZW1 mRNA (PMID 35301059)
- [Cadmium Chloride results in increased abundance of Cadmium] which results in decreased expression of C11ORF24 mRNA (PMID 35301059)
- [Cadmium Chloride results in increased abundance of Cadmium] which results in decreased expression of C11ORF65 mRNA (PMID 35301059)
- [Cadmium Chloride results in increased abundance of Cadmium] which results in decreased expression of C11ORF97 mRNA (PMID 35301059)
- 2-bromopalmitate inhibits the reaction [[Cadmium Chloride results in increased abundance of Cadmium] which results in increased palmitoylation of C12ORF50 protein] (PMID 38195004)
- [Cadmium Chloride results in increased abundance of Cadmium] which results in increased palmitoylation of C12ORF50 protein (PMID 38195004)
- [Cadmium Chloride results in increased abundance of Cadmium] which results in increased expression of C12ORF57 mRNA (PMID 35301059)
- 2-bromopalmitate inhibits the reaction [[Cadmium Chloride results in increased abundance of Cadmium] which results in increased palmitoylation of C12ORF75 protein] (PMID 38195004)
- [Cadmium Chloride results in increased abundance of Cadmium] which results in increased palmitoylation of C12ORF75 protein (PMID 38195004)
- [Cadmium Chloride results in increased abundance of Cadmium] which results in increased expression of C19ORF12 mRNA (PMID 35301059)
